WNT5B (Homo sapiens): relations recorded in Comparative Toxicogenomics Database
Gene-to-gene relations here were derived automatically, often by joining two papers through a shared chemical. They need not mean that one gene acts on the other.

WNT5B has its expression controlled by INS [PMID 28628672]; NOG [PMID 27188386]; TGFB1 [PMID 30165855].
WNT5B is affected by 17beta-estradiol [PMID 20660070, 30165855]; 2,2',5,5'-tetrachlorobiphenyl [PMID 36804509]; 2,3,7,8-tetrachlorodibenzodioxine [PMID 21570461, 22298810]; 2-palmitoylglycerol [PMID 37199045]; 3-isobutyl-1-methyl-7H-xanthine [PMID 16997883, 28628672]; 4,4'-sulfonyldiphenol [PMID 30616060]; 8-Br-cAMP [PMID 16997883]; 9-cis-retinoic acid [PMID 15972578]; O-methyleugenol [PMID 32234424]; Resveratrol [PMID 23557933]; S-(1,2-dichlorovinyl)-L-cysteine [PMID 35811015]; Selenium [PMID 19244175]; all-trans-retinoic acid [PMID 21934132]; amosite asbestos [PMID 29626692]; belinostat [PMID 26272509]; benzo[a]pyrene [PMID 22228805, 27901495, 32234424]; benzo[a]pyrene diol epoxide I [PMID 20382639]; bisphenol A [PMID 25181051, 27271280, 29275510, 31601247, 34947998]; bisphenol F [PMID 28628672]; cisplatin [PMID 27392435]; crocidolite asbestos [PMID 29626692]; dexamethasone [PMID 16997883, 28628672]; dorsomorphin [PMID 27188386]; entinostat [PMID 26272509, 27188386]; fulvestrant [PMID 31601247].
WNT5B is affected by indometacin [PMID 28628672]; lipopolysaccharide [PMID 35811015]; mercury dibromide [PMID 26272509, 27188386]; methylmercury chloride [PMID 28001369]; p-chloromercuribenzoic acid [PMID 26272509, 27188386]; panobinostat [PMID 26272509, 27188386]; phenylmercury acetate [PMID 26272509, 27188386]; progesterone [PMID 20660070, 21795739]; silicon dioxide [PMID 25895662]; silver molecular entity [PMID 29703973]; sodium arsenite [PMID 34032870]; thalidomide [PMID 24154490]; trichostatin A [PMID 24935251, 26272509, 27188386]; triclosan [PMID 30510588]; valproic acid [PMID 17292431, 17963808, 23179753, 24383497, 25979313, 26272509 and 2 more].